bromodomain-containing protein 7
KEGG ortholog K11723
Symbol: BRD7

Pathways
  ATP-dependent chromatin remodeling (map03082)
  Hepatocellular carcinoma (map05225)

Functional classification
  KEGG Orthology (KO) > Brite Hierarchies > Protein families: genetic information processing > Chromosome and associated proteins
  Chromosome and associated proteins > Eukaryotic type > Chromatin remodeling factors > PBAF complex

Genes in model organisms
  Homo sapiens (human): BRD7
  Mus musculus (house mouse): Brd7
  Drosophila melanogaster (fruit fly): Brd7-9
  Caenorhabditis elegans (nematode): swsn-9
  Rattus norvegicus (rat): Brd7
  Danio rerio (zebrafish): brd7

References
  Burrows AE et al. Polybromo-associated BRG1-associated factor components BRD7 and BAF180 are critical regulators of p53 required for induction of replicative senescence. Proc Natl Acad Sci U S A 107:14280-5 (2010) doi:10.1073/pnas.1009559107
  Staal A et al. Molecular characterization of celtix-1, a bromodomain protein interacting with the transcription factor interferon regulatory factor 2.
